Lithocholic Acid
Poeciliopsis lucida, Comparative Toxicogenomics Database, MeSH D008095

Lithocholic Acid results in decreased activity of protein:
- CYP1A (PMID 23064032)

Lithocholic Acid results in increased activity of protein:
- CYP1A (PMID 23064032)
